Organism: Streptococcus thermophilus (strain CNRZ 1066)

Member: 7-cyano-7-deazaguanine synthase, gene queC (str0825), UniProt Q5M064, EC 6.3.4.20
  7-carboxy-7-carbaguanine + NH4(+) + 2 ATP => 7-cyano-7-carbaguanine + 2 AMP + 2 diphosphate + 2 H(+) [RHEA:27982]
  7-carboxy-7-carbaguanine + ATP + H(+) => 7-carboxyadenylyl-7-carbaguanine + diphosphate [RHEA:85175]
  7-carboxyadenylyl-7-carbaguanine + NH4(+) => 7-amido-7-carbaguanine + AMP + 2 H(+) [RHEA:85179]
  7-amido-7-carbaguanine + ATP => 7-iminomethyladenylyl-7-carbaguanine + diphosphate [RHEA:85183]
  7-iminomethyladenylyl-7-carbaguanine => 7-cyano-7-carbaguanine + AMP + H(+) [RHEA:85187]
  Cofactors: Zn(2+)
  Function: Catalyzes the ATP-dependent conversion of 7-carboxy-7-deazaguanine (CDG) to 7-cyano-7-deazaguanine (preQ(0)).
  Evidence for the pathway: by sequence model

Pathway: 7-cyano-7-deazaguanine biosynthesis (purine metabolism) in Streptococcus thermophilus (strain CNRZ 1066).
